2-cyclohexylselenazolidine-4-carboxylic acid
Homo sapiens, Comparative Toxicogenomics Database, MeSH C578079

2-cyclohexylselenazolidine-4-carboxylic acid results in increased expression of mRNA:
- GCLC, NQO1, TXNRD1 (PMID 22807314)

2-cyclohexylselenazolidine-4-carboxylic acid results in increased expression of protein:
- NQO1, TXNRD1 (PMID 22807314)

2-cyclohexylselenazolidine-4-carboxylic acid affects the localization of protein:
- NFE2L2 (PMID 22807314)

Interactions in context:
- NFE2L2 mutant form inhibits the reaction [2-cyclohexylselenazolidine-4-carboxylic acid results in increased expression of GCLC mRNA] (PMID 22807314)
- NFE2L2 mutant form inhibits the reaction [2-cyclohexylselenazolidine-4-carboxylic acid results in increased expression of NQO1 mRNA] (PMID 22807314)
- NFE2L2 mutant form inhibits the reaction [2-cyclohexylselenazolidine-4-carboxylic acid results in increased expression of TXNRD1 mRNA] (PMID 22807314)

Effects on cell and tissue processes:
- 2-cyclohexylselenazolidine-4-carboxylic acid results in decreased glutathione biosynthetic process, in Bronchi, Epithelial Cells, Cell Line (PMID 22807314)
- 2-cyclohexylselenazolidine-4-carboxylic acid results in increased reactive oxygen species metabolic process, in Bronchi, Epithelial Cells, Cell Line (PMID 22807314)
